Candidate Homo sapiens genes, from OCR of the figure and alias matching: PTEN, TSC2, TSC1, RHEB, TFEB
Candidate Mus musculus genes, from OCR of the figure and alias matching: Pten, Tsc2, Tsc1, Rheb, Tfeb, Mtor

Caption: mTOR pathway and its inhibition by rapamycin (RAPA) and pp242 after spinal cord injury (SCI). RAPA, attached to FKBP12, inhibits mTOR complex 1 (mTORC1), which leads to decreased phosphorylation of downstream proteins S6, eukaryotic translation initiation factor 4E-binding protein 1 (4E-BP1), autophagy activation through ULK1 and transcription factor EB (TFEB), and reduced inflammation. A negative feedback loop through disinhibition of insulin receptor substrate-1 (IRS) is also induced with RAPA inhibition, which leads to activation of AKT, through phosphatidylinositol 4,5-bisphosphate (PIP2) conversion to phosphatidylinositol (3,4,5)-trisphosphate (PIP3) by phosphoinositide 3-kinase (PI3K). Akt inhibits tuberous sclerosis complex (TSC), which leads to disinhibition of the small GTPase RHEB (Ras homolog–mTORC1 binding) and RHEB activates mTORC1. Inhibition of mTORC1 and mTOR complex 2 (mTORC2) by pp242 leads to inhibition of AKT and, therefore, more effective inhibition of the mTOR pathway. Panels on the right display observed changes in protein modifications and physiological responses during inhibition of the mTOR pathway after SCI compared to vehicle treated controls. Phosphatase and tensin homolog (PTEN); ribosomal protein S6 kinase 1 (S6K1).
Paper: Involvement of mTOR Pathways in Recovery from Spinal Cord Injury by Modulation of Autophagy and Immune Response. Ingrid Vargova, et al. Biomedicines. 2021 Jun;9(6):593. PMC8225190, F6
Pathway figure: Involvement of mTOR Pathways in Recovery from Spinal Cord Injury by Modulation of Autophagy and Immune Response
